Curated chemical-gene interactions, Comparative Toxicogenomics Database
Organism: Sus scrofa

Effects on cell and tissue processes:
- [[Betaine co-treated with Folic Acid co-treated with Choline co-treated with Vitamin B 12] results in increased cell redox homeostasis] which results in increased abundance of the compound, in Liver (PMID 29129240)
- [[bisphenol A co-treated with [Betaine co-treated with Folic Acid co-treated with Choline co-treated with Vitamin B 12]] results in increased cell redox homeostasis] which results in increased abundance of the compound, in Fetal Blood (PMID 29129240)
- [bisphenol A results in decreased cell redox homeostasis] which results in decreased abundance of the compound, in Blood (PMID 29129240)
- [Diquat results in decreased cell redox homeostasis] which results in decreased abundance of the compound, in Serum (PMID 32280687)
- [Heterocyclic Compounds results in decreased activity of NFE2L2 protein] inhibits the reaction [Proanthocyanidins inhibits the reaction [[Zearalenone results in decreased cell redox homeostasis] which results in decreased abundance of the compound]], in Testis, Cells, Cultured (PMID 35489465)
- Proanthocyanidins inhibits the reaction [[Zearalenone results in decreased cell redox homeostasis] which results in decreased abundance of the compound], in Testis, Cells, Cultured (PMID 35489465)
- [Zearalenone results in decreased cell redox homeostasis] which results in decreased abundance of the compound, in Testis, Cells, Cultured (PMID 35489465)
- [Zinc binds to alpha-hydroxy-gamma-methylmercaptobutyric acid] inhibits the reaction [[Diquat results in decreased cell redox homeostasis] which results in decreased abundance of the compound], in Serum (PMID 32280687)
- [[Zinc binds to alpha-hydroxy-gamma-methylmercaptobutyric acid] which results in increased cell redox homeostasis] which results in increased abundance of the compound, in Serum (PMID 32280687)
- [ochratoxin A results in decreased regulation of response to oxidative stress] which results in decreased abundance of the compound, in Kidney (PMID 28699257)
- [ochratoxin A results in decreased regulation of response to oxidative stress] which results in decreased abundance of the compound, in Spleen (PMID 28699257)

Compound: Antioxidants (MeSH D000975)
